# neuromedin U-23
Type: peptide

Targets:
NMU1 receptor [NMUR1] (agonist; pKi 10.1; human; PMID 15292653)
NMU1 receptor [NMUR1] (agonist, full agonist; pEC50 8.7-9.1; human; PMID 10894543, 10899166, 15292653)
NMU2 receptor [NMUR2] (agonist; pKi 9.7; human; PMID 15292653)
NMU2 receptor [NMUR2] (agonist, full agonist; pEC50 8.5-9.3; human; PMID 10894543, 10899166, 15292653)